Organism: Canis lupus familiaris (Dog) (Canis familiaris)

Member: Xylosyltransferase 1, gene XYLT1, UniProt Q5QQ56, EC 2.4.2.26
  L-seryl-[protein] + UDP-alpha-D-xylose = 3-O-(beta-D-xylosyl)-L-seryl-[protein] + UDP + H(+) [RHEA:50192]
  Cofactors: a divalent metal cation
  Location: Golgi apparatus membrane; Single-pass type II membrane protein
  Function: Catalyzes the first step in the biosynthesis of chondroitin sulfate and dermatan sulfate proteoglycans, such as DCN. Transfers D-xylose from UDP-D-xylose to specific serine residues of the core protein. Required for normal maturation of chondrocytes during bone development, normal onset of ossification and normal embryonic and postnatal skeleton development, especially of the long bones.
  Evidence for the pathway: by similarity
Member: Xylosyltransferase 2, gene XYLT2, UniProt Q5QQ50, EC 2.4.2.26
  L-seryl-[protein] + UDP-alpha-D-xylose = 3-O-(beta-D-xylosyl)-L-seryl-[protein] + UDP + H(+) [RHEA:50192]
  Cofactors: Mg(2+), Mn(2+)
  Location: Golgi apparatus membrane; Single-pass type II membrane protein. Secreted
  Function: Catalyzes the first step in the biosynthesis of chondroitin sulfate, heparan sulfate and dermatan sulfate proteoglycans, such as DCN (By similarity). Transfers D-xylose from UDP-D-xylose to specific serine residues of the core protein (By similarity).
  Evidence for the pathway: by similarity

Pathway: heparan sulfate biosynthesis (glycan metabolism) in Canis lupus familiaris (Dog) (Canis familiaris).
